Subunit: GSR
Organism: Homo sapiens

Complexes listed under this subunit:
- GSR x2 [PDB; PDB:3sqp, PDB:2gh5]